# PrpR regulon

Organism: Shewanella oneidensis MR-1
Source: RegPrecise 3
Regulator type: Transcription factor
Regulation mode: repressor
Size: 5 genes in 1 operons
Method: comparative genomics reconstruction; positions are relative to the first gene's start codon

Regulated operons:
- prpR-prpB-prpC-acnD-prpF. Sites: ATTGTCGACAAT at -256 (score 5.9); ATTGTTGACAAT at -125 (score 5.2); ATTGTCGACAAT at -86 (score 5.9). Genes: prpR (SO0346): Propionate catabolism operon transcriptional regulator of GntR family; prpB (SO0345): Methylisocitrate lyase (EC 4.1.3.30); prpC (SO0344): 2-methylcitrate synthase (EC 2.3.3.5); acnD (SO0343): Aconitate hydratase, predicted 2-methylcitrate dehydratase FeS dependent (EC 4.2.1.79); prpF (SO0342): Aconitase accessory protein PrpF.

Biological process: Methylcitrate utilization
Effector: 2-methylcitrate
Regulator family: GntR/Others
Regulator locus tag: SO0346
Regulog: PrpR - Shewanellaceae
